Type: microRNA
Organism: Homo sapiens

Targets:
- [this microRNA] represses the expression of ICOS by post transcriptional regulation. PMID 32212417

Regulator: hsa-mir-27a-3p
Identifier: URS00003B95DA_9606